Reaction catalysed:
- D-mannitol + NAD(+) = D-mannose + NADH + H(+)
Rhea reactions: D-mannitol + NAD(+) = D-mannose + NADH + H(+) (RHEA:15029)
Cofactors recorded on its proteins: Zn(2+) (7)

Swiss-Prot proteins (7 in 6 organisms):
- Apium graveolens (Celery): MTD (Q38707)
- Fragaria ananassa (Strawberry) (Fragaria chiloensis x Fragaria virginiana): CAD (Q9ZRF1)
- Medicago sativa (Alfalfa): CAD1 (O82515)
- Mesembryanthemum crystallinum (Common ice plant) (Cryophytum crystallinum): ELI3 (P93257)
- Petroselinum crispum (Parsley) (Petroselinum hortense): ELI3 (P42754)
- Stylosanthes humilis (Townsville stylo) (Astyposanthes humilis): CAD1 (Q43137), CAD3 (Q43138)

This is EC 1.1.1.255, mannitol dehydrogenase.
Other names: MTD; NAD-dependent mannitol dehydrogenase
Class: Oxidoreductases (EC 1.-.-.-) > Acting on the CH-OH group of donors (EC 1.1.-.-) > With NAD(+) or NADP(+) as acceptor (EC 1.1.1.-)
Comments:
- The enzyme from Apium graveolens (celery) oxidizes alditols with a minimum requirement of 2R chirality at the carbon adjacent to the primary carbon undergoing the oxidation.
- The enzyme is specific for NAD(+) and does not use NADP(+).
